Enzyme: dtcA
Species: Vibrio alginolyticus
Database: iPTMnet
Note: the organism is that of the substrates

Substrates (phosphorylation sites) (1):
- dtcA: H645 (UniProt); PMID 37595565
